Curated chemical-gene interactions, Comparative Toxicogenomics Database
Organism: organism not stated

The compound results in decreased susceptibility to protein:
- EGF (PMID 12687016)

Interactions in context:
- the compound inhibits the reaction [EGF protein results in increased activity of PIK3R1 protein] (PMID 12687016)

Compound: 3,5,3',4',5'-pentahydroxy-stilbene (MeSH C473468)
